A KEGG ortholog group

[Pathways]
Cytokine-cytokine receptor interaction (map04060)
Viral protein interaction with cytokine and cytokine receptor (map04061)
Chemokine signaling pathway (map04062)

[Diseases]
HIV infection (H01563)
Polycystic lung disease (H02906)

[Functional classification]
KEGG Orthology (KO) > Brite Hierarchies > Protein families: signaling and cellular processes > G protein-coupled receptors
KEGG Orthology (KO) > Brite Hierarchies > Protein families: signaling and cellular processes > Cytokine receptors
KEGG Orthology (KO) > Brite Hierarchies > Protein families: signaling and cellular processes > CD molecules
G protein-coupled receptors > Rhodopsin family > Chemokine > CC Chemokine
Cytokine receptors > Chemokine receptors > CC Chemokine
CD molecules > Proteins

Name of this ortholog: C-C chemokine receptor type 2
KEGG ortholog K04177
Symbol: CCR2, CD192

[Genes in model organisms]
Homo sapiens (human): CCR2
Mus musculus (house mouse): Ccr2
Rattus norvegicus (rat): Ccr2

[Cross-references]
GO: 0016493

[References]
Charo IF et al. Molecular cloning and functional expression of two monocyte chemoattractant protein 1 receptors reveals alternative splicing of the carboxyl-terminal tails. Proc Natl Acad Sci U S A 91:2752-6 (1994) PMID:8146186
Tan JH et al. Tyrosine sulfation of chemokine receptor CCR2 enhances interactions with both monomeric and dimeric forms of the chemokine monocyte chemoattractant protein-1 (MCP-1). J Biol Chem 288:10024-34 (2013) doi:10.1074/jbc.M112.447359
